Equation: 3-dimethylallyl-4-hydroxymandelate + O2 = 3-dimethylallyl-4-hydroxybenzoate + CO2 + H2O
Left side:
- 3-dimethylallyl-4-hydroxymandelate: CHEBI:136890; formula C13H15O4, charge -1; SMILES CC(C)=CCc1cc(C(O)C(=O)[O-])ccc1O
- O2 [dioxygen]: CHEBI:15379; formula O2, charge 0; SMILES O=O
Right side:
- 3-dimethylallyl-4-hydroxybenzoate: CHEBI:74155; formula C12H13O3, charge -1; SMILES CC(C)=CCc1cc(C(=O)[O-])ccc1O
- CO2 [carbon dioxide]: CHEBI:16526; formula CO2, charge 0; SMILES O=C=O
- H2O [water]: CHEBI:15377; formula H2O, charge 0; SMILES O
Reaction SMILES (left to right): CC(C)=CCC1=CC(C(O)C(=O)[O-])=CC=C1O.O=O>>CC(C)=CCC1=CC(C(=O)[O-])=CC=C1O.O=C=O.[H]O[H]
Status: approved, chemically balanced.

Enzymes curated in Swiss-Prot (1 proteins, 1 organisms):
- Streptomyces roseochromogenus subsp. oscitans: cloR (Q8GHB1; experimental; PMID:12777382)

Literature: PMID:12777382

Enzyme classification: EC 1.13.12.23, 4-hydroxy-3-prenylbenzoate synthase
Cross-references: MetaCyc RXN-14670; KEGG R06759
Rhea entry RHEA:52912.
